(GlcNAc)3 (Man)2 (Asn)1
KEGG glycan G10651

Properties:
* Mass: 933.9 (Asn)
* Composition: (GlcNAc)3 (Man)2 (Asn)1

Cross-references:
* CCSD
* GlyTouCan: G10133VD
* JCGGDB: JCGG-STR017804
